Ganglioside-GD2 (cpd36143) in ModelSEED biochemistry

formula C61H101N4O34R, charge -2; SMILES *C(=O)N[C@@H](CO[C@@H]1O[C@H](CO)[C@@H](O[C@@H]2O[C@H](CO)[C@H](O[C@@H]3O[C@H](CO)[C@H](O)[C@H](O)[C@H]3NC(C)=O)[C@H](O[C@]3(C(=O)[O-])C[C@H](O)[C@@H](NC(C)=O)[C@H]([C@H](O)[C@@H](CO)O[C@]4(C(=O)[O-])C[C@H](O)[C@@H](NC(C)=O)[C@H]([C@H](O)[C@H](O)CO)O4)O3)[C@H]2O)[C@H](O)[C@H]1O)[C@H](O)/C=C/CCCCCCCCCCCCC

Synonyms: Ganglioside GD2(2-); II3(Neu5Ac)2Gg3Cer; N-acetyl-beta-D-galactosaminyl-(1->4)-[alpha-N-acetylneuraminyl-(2->8)-alpha-N-acetylneuraminyl-(2->3)]-beta-D-galactosyl-(1->4)-beta-D-glucosyl-(1<->1)-N-acylsphing-4-enine; N-acetyl-beta-D-galactosaminyl-(1->4)-[alpha-N-acetylneuraminyl-(2->8)-alpha-N-acetylneuraminyl-(2->3)]-beta-D-galactosyl-(1->4)-beta-D-glucosyl-(1<->1)-N-acylsphingosine; N-acetyl-beta-D-galactosaminyl-(1->4)-[alpha-N-acetylneuraminyl-(2->8)-alpha-N-acetylneuraminyl-(2->3)]-beta-D-galactosyl-(1->4)-beta-D-glucosyl-(1<->1)-ceramide; a ganglioside GD2; an N-acetyl-beta-D-galactosaminyl-(1->4)-[(N-acetyl-alpha-neuraminyl)-(2->8)-(N-acetyl-alpha-neuraminyl)-(2->3)]-beta-D-galactosyl-(1->4)-beta-D-glucosyl-N-acylsphingosine; ganglioside GD2 (d18:1(4E))

MetaCyc Ganglioside-GD2; ChEBI 78542

Formed in:
- GD3 + UDP-GalNAc <=> UDP + H+ + Ganglioside-GD2 (rxn41155, EC 2.4.1.92)
- CMP-N-acetylneuraminate + CPD-1100 <=> CMP + H+ + Ganglioside-GD2 (rxn42672)
Consumed in:
- UDP-D-galactopyranose + Ganglioside-GD2 <=> UDP + H+ + GD1b (rxn46960)